# tRNA 5-methylaminomethyl-2-thiouridine biosynthesis bifunctional protein mnmC (mnmC, b2324, UniProt P77182); also called tRNA mnm(5)s(2)U biosynthesis bifunctional protein, tRNA (mnm(5)s(2)U34)-methyltransferase, FAD-dependent cmnm(5)s(2)U34 oxidoreductase

Organism: Escherichia coli K-12 MG1655
EC: 2.1.1.61, 1.5.-.-
Location: Cytoplasm (Potential)
General function: Involved in oxidoreductase activity
Specific function: Catalyzes the last two steps in the biosynthesis of 5- methylaminomethyl-2-thiouridine (mnm(5)s(2)U) at the wobble position (U34) in tRNA. Catalyzes the FAD-dependent demodification of cmnm(5)s(2)U34 to nm(5)s(2)U34, followed by the transfer of a methyl group from S-adenosyl-L-methionine to nm(5)s(2)U34, to form mnm(5)s(2)U34

## Reactions
S-Adenosylmethionine + tRNA containing 5-aminomethyl-2-thiouridine <=> S-Adenosylhomocysteine + tRNA containing 5-methylaminomethyl-2-thiouridylate

## Metabolites
S-Adenosylhomocysteine

## Gene Ontology
Function: catalytic activity; methyltransferase activity; oxidoreductase activity; oxidoreductase activity, acting on the CH-NH group of donors; transferase activity; transferase activity, transferring one-carbon groups
Process: metabolic process; oxidation reduction

## References
PMID 9278503, PMID 15247431, PMID 16738553, PMID 18186482, PMID 9205837